4-hydroxyphenylacetate degradation in Acinetobacter baumannii

Class: Aromatic compound metabolism

Sub-pathway: pyruvate and succinate semialdehyde from 4-hydroxyphenylacetate
Step 1 of 7: p-hydroxyphenylacetate 3-hydroxylase, reductase component, gene C1-hpah, UniProt Q6Q271, EC 1.5.1.36
  a reduced flavin + NAD(+) = an oxidized flavin + NADH + 2 H(+) [RHEA:31303] PMID:11683878, PMID:15451173
  Regulation: Flavin concentrations greater than 15 uM do not inhibit the NADH oxidation activity of the reductase component C1 but do affect the hydroxylation activity of the C1-C2 complex. Maximal reductase activity is achieved only upon HPA binding to the reductase component C1 before interaction with NADH. HPA stimulates the rates of both the reduction of FMN and release of reduced FMN from the reductase component.
  Evidence for the pathway: experimental (PMID:11683878)
Step 1 of 7: p-hydroxyphenylacetate 3-hydroxylase, oxygenase component, gene C2-hpah, UniProt Q6Q272, EC 1.14.14.9
  4-hydroxyphenylacetate + FMNH2 + O2 = 3,4-dihydroxyphenylacetate + FMN + H2O + H(+) [RHEA:59880] PMID:11683878, PMID:15451173, PMID:16627482
  4-hydroxyphenylacetate + FADH2 + O2 = 3,4-dihydroxyphenylacetate + FAD + H2O + H(+) [RHEA:30595] PMID:11683878, PMID:15451173, PMID:16627482
  Regulation: Inhibited by flavin concentrations greater than 15 uM. Also inhibited by excess p-hydroxyphenylacetate (HPA).
  Function: Oxygenase component of a two-component system that utilizes reduced FMN (FMNH2) supplied by the reductase component to catalyze the hydroxylation of 4-hydroxyphenylacetic acid, leading to the production of 3,4-dihydroxyphenylacetate (3,4-DHPA). Also utilizes other reduced flavins such as FADH2 and reduced riboflavin to a lesser extent. Only the compounds with a hydroxyl group in the para (p-) position can be hydroxylated. May also oxidize phenol to catechol, and hydroxylate other phenol derivatives.
  Evidence for the pathway: experimental (PMID:11683878)
